Pathway figure: Prolactin and endocrine therapy resistance in breast cancer: The next potential hope for breast cancer treatment
Paper: Prolactin and endocrine therapy resistance in breast cancer: The next potential hope for breast cancer treatment. Yuan Li, et al. J Cell Mol Med. 2021 Nov;25(22):10327-10348. PMC8581311, F4
Text mining of the figure suggests these Homo sapiens genes: GDNF, RET, ERG

Caption: Schematic diagram of RET activation in endocrine sensitive and resistant tumours. Both endocrine sensitive and resistant breast cancer cells express all components of the RET signalling pathway, but endocrine sensitive breast cancer cells lack GDNF to initiate the resistance pathway. By contrast, endocrine resistant cells secret GNDF, which acts in an autocrine or paracrine fashion to promote endocrine resistance in nearby cells. Reprinted from []. Copyright © 2018, PLoS ONE
